Caption: DOPA pathway biosynthesis of melanin and its production model
Paper: Anticryptococcal
Evaluation of the Allylimine 3H2:
Modulation of Virulence Traits and Synergistic Action with Amphotericin
B. Thais Furtado Ferreira Magalhães, et al. ACS Omega. 2026 Apr 27;11(18). PMC13177235, F3
Pathway figure: Anticryptococcal Evaluation of the Allylimine 3H2: Modulation of Virulence Traits and Synergistic Action with Amphotericin B
